# SAM-SAH regulon

Organism: Silicibacter pomeroyi DSS-3
Source: RegPrecise 3
Regulator type: RNA regulatory element
Size: 1 genes in 1 operons
Method: comparative genomics reconstruction; positions are relative to the first gene's start codon

Regulated operons:
Operon metK
  Element: ACCTGCCACAACGGC... at -56 (score 56.5)
  metK (SPOA0011): S-adenosylmethionine synthetase (EC 2.5.1.6)

Biological process: Methionine metabolism
Effector: S-adenosylmethionine; S-adenosylhomocysteine
Regulator family: RF01727
Regulog: SAM-SAH - Rhodobacterales
